Reaction: G00309 + H2O <=> G00319 + D-Mannose
KEGG reaction R08717

## Equation
G00309 + H2O <=> G00319 + D-Mannose

## Compounds
H2O (C00001, H2O)
D-Mannose (C00159, C6H12O6)

## Enzymes
alpha-mannosidase (EC 3.2.1.24)

## Orthologs
lysosomal alpha-mannosidase (MAN2B1, LAMAN, K12311): human MAN2B1
epididymis-specific alpha-mannosidase (MAN2B2, K12312): human MAN2B2
